Organism: Homo sapiens

## Subunits
Insulin receptor (INSR, UniProt P06213), EC 2.7.10.1. This receptor binds insulin and has a tyrosine-protein kinase activity. Isoform Short has a higher affinity for insulin. Mediates the metabolic functions of insulin. Binding to insulin stimulates association of the receptor with downstream mediators including IRS1 and phosphatidylinositol 3'-kinase (PI3K). Can activate PI3K either directly by binding to the p85 regulatory subunit, or indirectly via IRS1. When present in a hybrid receptor with IGF1R, binds IGF1. PubMed:12138094 shows that hybrid receptors composed of IGF1R and INSR isoform Long are activated with a high affinity by IGF1, with low affinity by IGF2 and not significantly activated by insulin, and that hybrid receptors composed of IGF1R and INSR isoform Short are activated by IGF1, IGF2 and insulin. In contrast, PubMed:16831875 shows that hybrid receptors composed of IGF1R and INSR isoform Long and hybrid receptors composed of IGF1R and INSR isoform Short have similar binding characteristics, both bind IGF1 and have a low affinity for insulin
Insulin receptor substrate 1 (IRS1, UniProt P35568)
KH domain-containing, RNA-binding, signal transduction-associated protein 1 (KHDRBS1, UniProt Q07666). Recruited and tyrosine phosphorylated by several receptor systems, for example the T-cell, leptin and insulin receptors. Once phosphorylated, functions as an adapter protein in signal transduction cascades by binding to SH2 and SH3 domain-containing proteins. Role in G2-M progression in the cell cycle. Represses CBP-dependent transcriptional activation apparently by competing with other nuclear factors for binding to CBP. Also acts as a putative regulator of mRNA stability and/or translation rates and mediates mRNA nuclear export. Positively regulates the association of constitutive transport element (CTE)-containing mRNA with large polyribosomes and translation initiation. According to some authors, is not involved in the nucleocytoplasmic export of unspliced (CTE)-containing RNA species according to (PubMed:22253824).
Phosphatidylinositol 3-kinase regulatory subunit alpha (PIK3R1, UniProt P27986). Binds to activated (phosphorylated) protein-Tyr kinases, through its SH2 domain, and acts as an adapter, mediating the association of the p110 catalytic unit to the plasma membrane. Necessary for the insulin-stimulated increase in glucose uptake and glycogen synthesis in insulin-sensitive tissues

Enzyme or complex: Sam68-p85 P13K-IRS-1-IR signaling complex